Curated lipid reactions of one Mus musculus enzyme (SwissLipids):

1. 2-(5Z,8Z,11Z,14Z)-eicosatetraenoylglycerol + 2 O2 => 2-glyceryl-prostaglandin G2 (RHEA:45289)
2. hydrogen donor + 2-glyceryl-prostaglandin G2 => 2-glyceryl-prostaglandin H2 + A + H2O (RHEA:45293)
3. (5Z,8Z,11Z,14Z)-eicosatetraenoate + 2 O2 => Prostaglandin G2 (RHEA:42597)
4. Prostaglandin G2 + hydrogen donor => A + Prostaglandin H2 + H2O (RHEA:42601)

Together, these records describe Ptgs2 (Prostaglandin G/H synthase 2, Q05769), Mus musculus.